Tetradecanoylphorbol Acetate (part 2 of 18)
Oryctolagus cuniculus, Comparative Toxicogenomics Database, MeSH D013755

- [Tetradecanoylphorbol Acetate co-treated with Ionomycin] results in decreased expression of ARHGAP15 mRNA (PMID 25613284)
- [Tetradecanoylphorbol Acetate co-treated with Ionomycin] results in decreased expression of ARHGAP17 mRNA (PMID 25613284)
- [Tetradecanoylphorbol Acetate co-treated with Ionomycin] results in increased expression of ARHGAP19 mRNA (PMID 25613284)
- [Tetradecanoylphorbol Acetate co-treated with Ionomycin] results in decreased expression of ARHGAP20 mRNA (PMID 25613284)
- [Tetradecanoylphorbol Acetate co-treated with Ionomycin] results in increased expression of ARHGAP21 mRNA (PMID 25613284)
- [Tetradecanoylphorbol Acetate co-treated with Ionomycin] results in decreased expression of ARHGAP22 mRNA (PMID 25613284)
- [Tetradecanoylphorbol Acetate co-treated with Ionomycin] results in decreased expression of ARHGAP24 mRNA (PMID 25613284)
- [Tetradecanoylphorbol Acetate co-treated with Ionomycin] affects the expression of ARHGAP25 mRNA (PMID 25613284)
- [Tetradecanoylphorbol Acetate co-treated with Ionomycin] results in increased expression of ARHGAP29 mRNA (PMID 25613284)
- [Tetradecanoylphorbol Acetate co-treated with Ionomycin] results in decreased expression of ARHGAP30 mRNA (PMID 25613284)
- [Tetradecanoylphorbol Acetate co-treated with Ionomycin] results in decreased expression of ARHGAP32 mRNA (PMID 25613284)
- [Tetradecanoylphorbol Acetate co-treated with Ionomycin] results in increased expression of ARHGAP5 mRNA (PMID 25613284)
- [Tetradecanoylphorbol Acetate co-treated with Ionomycin] results in decreased expression of ARHGDIB mRNA (PMID 25613284)
- [Tetradecanoylphorbol Acetate co-treated with Ionomycin] results in decreased expression of ARHGEF1 mRNA (PMID 25613284)
- [Tetradecanoylphorbol Acetate co-treated with Ionomycin] results in decreased expression of ARHGEF11 mRNA (PMID 25613284)
- [Tetradecanoylphorbol Acetate co-treated with Ionomycin] results in increased expression of ARHGEF12 mRNA (PMID 25613284)
- [Tetradecanoylphorbol Acetate co-treated with Ionomycin] results in decreased expression of ARHGEF18 mRNA (PMID 25613284)
- [Tetradecanoylphorbol Acetate co-treated with Ionomycin] results in decreased expression of ARHGEF3 mRNA (PMID 25613284)
- [Tetradecanoylphorbol Acetate co-treated with Ionomycin] affects the expression of ARHGEF39 mRNA (PMID 25613284)
- [Tetradecanoylphorbol Acetate co-treated with Ionomycin] results in decreased expression of ARHGEF6 mRNA (PMID 25613284)
- [Tetradecanoylphorbol Acetate co-treated with Ionomycin] results in increased expression of ARHGEF9 mRNA (PMID 25613284)
- [Tetradecanoylphorbol Acetate co-treated with Ionomycin] results in decreased expression of ARID1B mRNA (PMID 25613284)
- [Tetradecanoylphorbol Acetate co-treated with Ionomycin] results in decreased expression of ARID4B mRNA (PMID 25613284)
- [Tetradecanoylphorbol Acetate co-treated with Ionomycin] results in increased expression of ARID5A mRNA (PMID 25613284)
- [Tetradecanoylphorbol Acetate co-treated with Ionomycin] results in increased expression of ARIH1 mRNA (PMID 25613284)
- [Tetradecanoylphorbol Acetate co-treated with Ionomycin] results in increased expression of ARK2C mRNA (PMID 25613284)
- [Tetradecanoylphorbol Acetate co-treated with Ionomycin] results in increased expression of ARL1 mRNA (PMID 25613284)
- [Tetradecanoylphorbol Acetate co-treated with Ionomycin] affects the expression of ARL3 mRNA (PMID 25613284)
- [Tetradecanoylphorbol Acetate co-treated with Ionomycin] results in decreased expression of ARL4A mRNA (PMID 25613284)
- [Tetradecanoylphorbol Acetate co-treated with Ionomycin] results in decreased expression of ARL4C mRNA (PMID 25613284)
- [Tetradecanoylphorbol Acetate co-treated with Ionomycin] results in increased expression of ARL5B mRNA (PMID 25613284)
- [Tetradecanoylphorbol Acetate co-treated with Ionomycin] affects the expression of ARL6IP1 mRNA (PMID 25613284)
- [Tetradecanoylphorbol Acetate co-treated with Ionomycin] affects the expression of ARL6IP5 mRNA (PMID 25613284)
- [Tetradecanoylphorbol Acetate co-treated with Ionomycin] results in decreased expression of ARL8B mRNA (PMID 25613284)
- [Tetradecanoylphorbol Acetate co-treated with Ionomycin] results in increased expression of ARMC1 mRNA (PMID 25613284)
- [Tetradecanoylphorbol Acetate co-treated with Ionomycin] results in increased expression of ARMC10 mRNA (PMID 25613284)
- [Tetradecanoylphorbol Acetate co-treated with Ionomycin] results in decreased expression of ARMC5 mRNA (PMID 25613284)
- [Tetradecanoylphorbol Acetate co-treated with Ionomycin] results in decreased expression of ARMC9 mRNA (PMID 25613284)
- [Tetradecanoylphorbol Acetate co-treated with Ionomycin] results in decreased expression of ARPC1B mRNA (PMID 25613284)
- [Tetradecanoylphorbol Acetate co-treated with Ionomycin] results in decreased expression of ARPC2 mRNA (PMID 25613284)
- [Tetradecanoylphorbol Acetate co-treated with Ionomycin] results in decreased expression of ARPC3 mRNA (PMID 25613284)
- [Tetradecanoylphorbol Acetate co-treated with Ionomycin] results in decreased expression of ARPC5L mRNA (PMID 25613284)
- [Tetradecanoylphorbol Acetate co-treated with Ionomycin] results in increased expression of ARPP19 mRNA (PMID 25613284)
- [Tetradecanoylphorbol Acetate co-treated with Ionomycin] results in decreased expression of ARPP21 mRNA (PMID 25613284)
- [Tetradecanoylphorbol Acetate co-treated with Ionomycin] results in decreased expression of ARRB1 mRNA (PMID 25613284)
- [Tetradecanoylphorbol Acetate co-treated with Ionomycin] results in decreased expression of ARRDC1 mRNA (PMID 25613284)
- [Tetradecanoylphorbol Acetate co-treated with Ionomycin] results in decreased expression of ARRDC3 mRNA (PMID 25613284)
- [Tetradecanoylphorbol Acetate co-treated with Ionomycin] results in decreased expression of ARSA mRNA (PMID 25613284)
- [Tetradecanoylphorbol Acetate co-treated with Ionomycin] results in decreased expression of ARSG mRNA (PMID 25613284)
- [Tetradecanoylphorbol Acetate co-treated with Ionomycin] results in increased expression of ART3 mRNA (PMID 25613284)
- [Tetradecanoylphorbol Acetate co-treated with Ionomycin] results in decreased expression of ARV1 mRNA (PMID 25613284)
- [Tetradecanoylphorbol Acetate co-treated with Ionomycin] results in decreased expression of ASAH1 mRNA (PMID 25613284)
- [Tetradecanoylphorbol Acetate co-treated with Ionomycin] results in decreased expression of ASAP1 mRNA (PMID 25613284)
- [Tetradecanoylphorbol Acetate co-treated with Ionomycin] results in increased expression of ASB5 mRNA (PMID 25613284)
- [Tetradecanoylphorbol Acetate co-treated with Ionomycin] results in decreased expression of ASB9 mRNA (PMID 25613284)
- [Tetradecanoylphorbol Acetate co-treated with Ionomycin] results in increased expression of ASCC3 mRNA (PMID 25613284)
- [Tetradecanoylphorbol Acetate co-treated with Ionomycin] results in increased expression of ASNS mRNA (PMID 25613284)
- [Tetradecanoylphorbol Acetate co-treated with Ionomycin] results in decreased expression of ASPA mRNA (PMID 25613284)
- [Tetradecanoylphorbol Acetate co-treated with Ionomycin] results in increased expression of ASPHD1 mRNA (PMID 25613284)
- [Tetradecanoylphorbol Acetate co-treated with Ionomycin] affects the expression of ASPM mRNA (PMID 25613284)
- [Tetradecanoylphorbol Acetate co-treated with Ionomycin] results in increased expression of ASRGL1 mRNA (PMID 25613284)
- [Tetradecanoylphorbol Acetate co-treated with Ionomycin] results in increased expression of ASS1 mRNA (PMID 25613284)
- [Tetradecanoylphorbol Acetate co-treated with Ionomycin] results in increased expression of ATAD2 mRNA (PMID 25613284)
- [Tetradecanoylphorbol Acetate co-treated with Ionomycin] results in increased expression of ATAD5 mRNA (PMID 25613284)
- [Tetradecanoylphorbol Acetate co-treated with Ionomycin] results in increased expression of ATF3 mRNA (PMID 25613284)
- [Tetradecanoylphorbol Acetate co-treated with Ionomycin] results in decreased expression of ATF7 mRNA (PMID 25613284)
- [Tetradecanoylphorbol Acetate co-treated with Ionomycin] results in decreased expression of ATF7IP mRNA (PMID 25613284)
- [Tetradecanoylphorbol Acetate co-treated with Ionomycin] results in increased expression of ATG12 mRNA (PMID 25613284)
- [Tetradecanoylphorbol Acetate co-treated with Ionomycin] results in decreased expression of ATG16L2 mRNA (PMID 25613284)
- [Tetradecanoylphorbol Acetate co-treated with Ionomycin] results in decreased expression of ATG2B mRNA (PMID 25613284)
- [Tetradecanoylphorbol Acetate co-treated with Ionomycin] results in decreased expression of ATG4A mRNA (PMID 25613284)
- [Tetradecanoylphorbol Acetate co-treated with Ionomycin] results in decreased expression of ATG4C mRNA (PMID 25613284)
- [Tetradecanoylphorbol Acetate co-treated with Ionomycin] results in increased expression of ATG4D mRNA (PMID 25613284)
- [Tetradecanoylphorbol Acetate co-treated with Ionomycin] results in decreased expression of ATG7 mRNA (PMID 25613284)
- [Tetradecanoylphorbol Acetate co-treated with Ionomycin] results in increased expression of ATIC mRNA (PMID 25613284)
- [Tetradecanoylphorbol Acetate co-treated with Ionomycin] results in increased expression of ATL2 mRNA (PMID 25613284)
- [Tetradecanoylphorbol Acetate co-treated with Ionomycin] results in decreased expression of ATOSA mRNA (PMID 25613284)
- [Tetradecanoylphorbol Acetate co-treated with Ionomycin] results in decreased expression of ATOSB mRNA (PMID 25613284)
- [Tetradecanoylphorbol Acetate co-treated with Ionomycin] results in decreased expression of ATP10D mRNA (PMID 25613284)
- [Tetradecanoylphorbol Acetate co-treated with Ionomycin] results in increased expression of ATP11B mRNA (PMID 25613284)
- [Tetradecanoylphorbol Acetate co-treated with Ionomycin] results in increased expression of ATP13A3 mRNA (PMID 25613284)
- [Tetradecanoylphorbol Acetate co-treated with Ionomycin] results in increased expression of ATP1A1 mRNA (PMID 25613284)
- [Tetradecanoylphorbol Acetate co-treated with Ionomycin] results in decreased expression of ATP1A4 mRNA (PMID 25613284)
- [Tetradecanoylphorbol Acetate co-treated with Ionomycin] results in increased expression of ATP1B1 mRNA (PMID 25613284)
- [Tetradecanoylphorbol Acetate co-treated with Ionomycin] results in increased expression of ATP1B3 mRNA (PMID 25613284)
- [Tetradecanoylphorbol Acetate co-treated with Ionomycin] results in increased expression of ATP23 mRNA (PMID 25613284)
- [Tetradecanoylphorbol Acetate co-treated with Ionomycin] results in decreased expression of ATP2A1 mRNA (PMID 25613284)
- [Tetradecanoylphorbol Acetate co-treated with Ionomycin] results in decreased expression of ATP2A3 mRNA (PMID 25613284)
- [Tetradecanoylphorbol Acetate co-treated with Ionomycin] results in increased expression of ATP2B1 mRNA (PMID 25613284)
- [Tetradecanoylphorbol Acetate co-treated with Ionomycin] results in increased expression of ATP5F1A mRNA (PMID 25613284)
- [Tetradecanoylphorbol Acetate co-treated with Ionomycin] results in increased expression of ATP5F1C mRNA (PMID 25613284)
- [Tetradecanoylphorbol Acetate co-treated with Ionomycin] results in increased expression of ATP5MC1 mRNA (PMID 25613284)
- [Tetradecanoylphorbol Acetate co-treated with Ionomycin] results in increased expression of ATP5MC3 mRNA (PMID 25613284)
- [Tetradecanoylphorbol Acetate co-treated with Ionomycin] results in increased expression of ATP5MG mRNA (PMID 25613284)
- [Tetradecanoylphorbol Acetate co-treated with Ionomycin] results in increased expression of ATP5PD mRNA (PMID 25613284)
- [Tetradecanoylphorbol Acetate co-treated with Ionomycin] results in decreased expression of ATP5PF mRNA (PMID 25613284)
- [Tetradecanoylphorbol Acetate co-treated with Ionomycin] results in decreased expression of ATP6AP1 mRNA (PMID 25613284)
- [Tetradecanoylphorbol Acetate co-treated with Ionomycin] results in decreased expression of ATP6AP2 mRNA (PMID 25613284)
- [Tetradecanoylphorbol Acetate co-treated with Ionomycin] results in decreased expression of ATP6V0A1 mRNA (PMID 25613284)
- [Tetradecanoylphorbol Acetate co-treated with Ionomycin] results in decreased expression of ATP6V0B mRNA (PMID 25613284)
- [Tetradecanoylphorbol Acetate co-treated with Ionomycin] results in decreased expression of ATP6V0C mRNA (PMID 25613284)
- [Tetradecanoylphorbol Acetate co-treated with Ionomycin] results in decreased expression of ATP6V0D1 mRNA (PMID 25613284)
- [Tetradecanoylphorbol Acetate co-treated with Ionomycin] affects the expression of ATP6V0D2 mRNA (PMID 25613284)
- [Tetradecanoylphorbol Acetate co-treated with Ionomycin] results in decreased expression of ATP6V0E1 mRNA (PMID 25613284)
- [Tetradecanoylphorbol Acetate co-treated with Ionomycin] results in decreased expression of ATP6V1B2 mRNA (PMID 25613284)
- [Tetradecanoylphorbol Acetate co-treated with Ionomycin] results in increased expression of ATP6V1C1 mRNA (PMID 25613284)
- [Tetradecanoylphorbol Acetate co-treated with Ionomycin] results in decreased expression of ATP6V1D mRNA (PMID 25613284)
- [Tetradecanoylphorbol Acetate co-treated with Ionomycin] results in decreased expression of ATP6V1G1 mRNA (PMID 25613284)
- [Tetradecanoylphorbol Acetate co-treated with Ionomycin] results in increased expression of ATP7A mRNA (PMID 25613284)
- [Tetradecanoylphorbol Acetate co-treated with Ionomycin] results in increased expression of ATP8A1 mRNA (PMID 25613284)
- [Tetradecanoylphorbol Acetate co-treated with Ionomycin] results in decreased expression of ATP8B1 mRNA (PMID 25613284)
- [Tetradecanoylphorbol Acetate co-treated with Ionomycin] results in decreased expression of ATP8B2 mRNA (PMID 25613284)
- [Tetradecanoylphorbol Acetate co-treated with Ionomycin] results in decreased expression of ATP8B4 mRNA (PMID 25613284)
- [Tetradecanoylphorbol Acetate co-treated with Ionomycin] results in increased expression of ATR mRNA (PMID 25613284)
- [Tetradecanoylphorbol Acetate co-treated with Ionomycin] results in increased expression of ATRIP mRNA (PMID 25613284)
- [Tetradecanoylphorbol Acetate co-treated with Ionomycin] results in decreased expression of ATRN mRNA (PMID 25613284)
- [Tetradecanoylphorbol Acetate co-treated with Ionomycin] results in increased expression of ATXN1 mRNA (PMID 25613284)
- [Tetradecanoylphorbol Acetate co-treated with Ionomycin] results in increased expression of ATXN7 mRNA (PMID 25613284)
- [Tetradecanoylphorbol Acetate co-treated with Ionomycin] results in increased expression of AUNIP mRNA (PMID 25613284)
- [Tetradecanoylphorbol Acetate co-treated with Ionomycin] results in decreased expression of AUP1 mRNA (PMID 25613284)
- [Tetradecanoylphorbol Acetate co-treated with Ionomycin] affects the expression of AURKA mRNA (PMID 25613284)
- [Tetradecanoylphorbol Acetate co-treated with Ionomycin] affects the expression of AURKB mRNA (PMID 25613284)
- [Tetradecanoylphorbol Acetate co-treated with Ionomycin] results in increased expression of AURKC mRNA (PMID 25613284)
- [Tetradecanoylphorbol Acetate co-treated with Ionomycin] results in decreased expression of AVP mRNA (PMID 25613284)
- [Tetradecanoylphorbol Acetate co-treated with Ionomycin] results in increased expression of AZIN1 mRNA (PMID 25613284)
- [Tetradecanoylphorbol Acetate co-treated with Ionomycin] results in increased expression of AZIN2 mRNA (PMID 25613284)
- [Tetradecanoylphorbol Acetate co-treated with Ionomycin] results in decreased expression of B3GNT2 mRNA (PMID 25613284)
- [Tetradecanoylphorbol Acetate co-treated with Ionomycin] results in increased expression of B3GNT5 mRNA (PMID 25613284)
- [Tetradecanoylphorbol Acetate co-treated with Ionomycin] results in decreased expression of B3GNT7 mRNA (PMID 25613284)
- [Tetradecanoylphorbol Acetate co-treated with Ionomycin] results in decreased expression of B3GNT8 mRNA (PMID 25613284)
- [Tetradecanoylphorbol Acetate co-treated with Ionomycin] results in decreased expression of B4GALNT1 mRNA (PMID 25613284)
- [Tetradecanoylphorbol Acetate co-treated with Ionomycin] results in decreased expression of B4GALT1 mRNA (PMID 25613284)
- [Tetradecanoylphorbol Acetate co-treated with Ionomycin] results in decreased expression of B4GALT4 mRNA (PMID 25613284)
- [Tetradecanoylphorbol Acetate co-treated with Ionomycin] results in increased expression of B4GALT5 mRNA (PMID 25613284)
- [Tetradecanoylphorbol Acetate co-treated with Ionomycin] results in increased expression of BACH1 mRNA (PMID 25613284)
- [Tetradecanoylphorbol Acetate co-treated with Ionomycin] results in increased expression of BACH2 mRNA (PMID 25613284)
- [Tetradecanoylphorbol Acetate co-treated with Ionomycin] results in decreased expression of BAD mRNA (PMID 25613284)
- [Tetradecanoylphorbol Acetate co-treated with Ionomycin] results in decreased expression of BAG3 mRNA (PMID 25613284)
- [Tetradecanoylphorbol Acetate co-treated with Ionomycin] results in decreased expression of BAK1 mRNA (PMID 25613284)
- [Tetradecanoylphorbol Acetate co-treated with Ionomycin] results in increased expression of BAMBI mRNA (PMID 25613284)
- [Tetradecanoylphorbol Acetate co-treated with Ionomycin] affects the expression of BANF1 mRNA (PMID 25613284)
- [Tetradecanoylphorbol Acetate co-treated with Ionomycin] results in decreased expression of BANK1 mRNA (PMID 25613284)
- [Tetradecanoylphorbol Acetate co-treated with Ionomycin] affects the expression of BASP1 mRNA (PMID 25613284)
- [Tetradecanoylphorbol Acetate co-treated with Ionomycin] results in increased expression of BATF mRNA (PMID 25613284)
- [Tetradecanoylphorbol Acetate co-treated with Ionomycin] results in decreased expression of BAX mRNA (PMID 25613284)
- [Tetradecanoylphorbol Acetate co-treated with Ionomycin] results in decreased expression of BAZ2A mRNA (PMID 25613284)
- [Tetradecanoylphorbol Acetate co-treated with Ionomycin] results in decreased expression of BAZ2B mRNA (PMID 25613284)
- [Tetradecanoylphorbol Acetate co-treated with Ionomycin] results in increased expression of BBIP1 mRNA (PMID 25613284)
- [Tetradecanoylphorbol Acetate co-treated with Ionomycin] results in increased expression of BBS12 mRNA (PMID 25613284)
- [Tetradecanoylphorbol Acetate co-treated with Ionomycin] results in decreased expression of BBS2 mRNA (PMID 25613284)
- [Tetradecanoylphorbol Acetate co-treated with Ionomycin] results in decreased expression of BBX mRNA (PMID 25613284)
- [Tetradecanoylphorbol Acetate co-treated with Ionomycin] results in decreased expression of BCAP31 mRNA (PMID 25613284)
- [Tetradecanoylphorbol Acetate co-treated with Ionomycin] results in increased expression of BCAS2 mRNA (PMID 25613284)
- [Tetradecanoylphorbol Acetate co-treated with Ionomycin] results in decreased expression of BCAS4 mRNA (PMID 25613284)
- [Tetradecanoylphorbol Acetate co-treated with Ionomycin] results in increased expression of BCAT1 mRNA (PMID 25613284)
- [Tetradecanoylphorbol Acetate co-treated with Ionomycin] results in decreased expression of BCAT2 mRNA (PMID 25613284)
- [Tetradecanoylphorbol Acetate co-treated with Ionomycin] affects the expression of BCKDHB mRNA (PMID 25613284)
- [Tetradecanoylphorbol Acetate co-treated with Ionomycin] results in decreased expression of BCKDK mRNA (PMID 25613284)
- [Tetradecanoylphorbol Acetate co-treated with Ionomycin] results in decreased expression of BCL10 mRNA (PMID 25613284)
- [Tetradecanoylphorbol Acetate co-treated with Ionomycin] results in decreased expression of BCL11A mRNA (PMID 25613284)
- [Tetradecanoylphorbol Acetate co-treated with Ionomycin] results in increased expression of BCL2 mRNA (PMID 25613284)
- [Tetradecanoylphorbol Acetate co-treated with Ionomycin] results in increased expression of BCL2A1 mRNA (PMID 25613284)
- [Tetradecanoylphorbol Acetate co-treated with Ionomycin] results in increased expression of BCL2L1 mRNA (PMID 25613284)
- [Tetradecanoylphorbol Acetate co-treated with Ionomycin] results in increased expression of BCL2L11 mRNA (PMID 25613284)
- [Tetradecanoylphorbol Acetate co-treated with Ionomycin] results in decreased expression of BCL2L15 mRNA (PMID 25613284)
- [Tetradecanoylphorbol Acetate co-treated with Ionomycin] results in decreased expression of BCL3 mRNA (PMID 25613284)
- [Tetradecanoylphorbol Acetate co-treated with Ionomycin] results in increased expression of BCL6 mRNA (PMID 25613284)
- [Tetradecanoylphorbol Acetate co-treated with Ionomycin] results in decreased expression of BCL9 mRNA (PMID 25613284)
- [Tetradecanoylphorbol Acetate co-treated with Ionomycin] results in increased expression of BCO2 mRNA (PMID 25613284)
- [Tetradecanoylphorbol Acetate co-treated with Ionomycin] results in increased expression of BDH1 mRNA (PMID 25613284)
- [Tetradecanoylphorbol Acetate co-treated with Ionomycin] results in decreased expression of BDKRB1 mRNA (PMID 25613284)
- [Tetradecanoylphorbol Acetate co-treated with Ionomycin] results in decreased expression of BDKRB2 mRNA (PMID 25613284)
- [Tetradecanoylphorbol Acetate co-treated with Ionomycin] results in increased expression of BDNF mRNA (PMID 25613284)
- [Tetradecanoylphorbol Acetate co-treated with Ionomycin] results in increased expression of BDP1 mRNA (PMID 25613284)
- [Tetradecanoylphorbol Acetate co-treated with Ionomycin] results in increased expression of BEND5 mRNA (PMID 25613284)
- [Tetradecanoylphorbol Acetate co-treated with Ionomycin] results in increased expression of BEND6 mRNA (PMID 25613284)
- [Tetradecanoylphorbol Acetate co-treated with Ionomycin] affects the expression of BET1 mRNA (PMID 25613284)
- [Tetradecanoylphorbol Acetate co-treated with Ionomycin] results in increased expression of BEX4 mRNA (PMID 25613284)
- [Tetradecanoylphorbol Acetate co-treated with Ionomycin] results in increased expression of BGLAP mRNA (PMID 25613284)
- [Tetradecanoylphorbol Acetate co-treated with Ionomycin] results in increased expression of BHLHE40 mRNA (PMID 25613284)
- [Tetradecanoylphorbol Acetate co-treated with Ionomycin] results in decreased expression of BID mRNA (PMID 25613284)
- [Tetradecanoylphorbol Acetate co-treated with Ionomycin] results in increased expression of BIRC2 mRNA (PMID 25613284)
- [Tetradecanoylphorbol Acetate co-treated with Ionomycin] results in increased expression of BIRC3 mRNA (PMID 25613284)
- [Tetradecanoylphorbol Acetate co-treated with Ionomycin] results in decreased expression of BIRC7 mRNA (PMID 25613284)
- [Tetradecanoylphorbol Acetate co-treated with Ionomycin] results in increased expression of BLK mRNA (PMID 25613284)
- [Tetradecanoylphorbol Acetate co-treated with Ionomycin] results in increased expression of BLM mRNA (PMID 25613284)
- [Tetradecanoylphorbol Acetate co-treated with Ionomycin] results in increased expression of BLMH mRNA (PMID 25613284)
- [Tetradecanoylphorbol Acetate co-treated with Ionomycin] results in decreased expression of BLNK mRNA (PMID 25613284)
- [Tetradecanoylphorbol Acetate co-treated with Ionomycin] results in decreased expression of BLOC1S1 mRNA (PMID 25613284)
- [Tetradecanoylphorbol Acetate co-treated with Ionomycin] results in decreased expression of BLTP1 mRNA (PMID 25613284)
- [Tetradecanoylphorbol Acetate co-treated with Ionomycin] results in decreased expression of BLTP2 mRNA (PMID 25613284)
- [Tetradecanoylphorbol Acetate co-treated with Ionomycin] affects the expression of BLVRA mRNA (PMID 25613284)
- [Tetradecanoylphorbol Acetate co-treated with Ionomycin] results in decreased expression of BLVRB mRNA (PMID 25613284)
- [Tetradecanoylphorbol Acetate co-treated with Ionomycin] results in increased expression of BLZF1 mRNA (PMID 25613284)
- [Tetradecanoylphorbol Acetate co-treated with Ionomycin] results in decreased expression of BMAL1 mRNA (PMID 25613284)
- [Tetradecanoylphorbol Acetate co-treated with Ionomycin] results in decreased expression of BMAL2 mRNA (PMID 25613284)
- [Tetradecanoylphorbol Acetate co-treated with Ionomycin] results in decreased expression of BMF mRNA (PMID 25613284)
- [Tetradecanoylphorbol Acetate co-treated with Ionomycin] affects the expression of BMI1 mRNA (PMID 25613284)
- [Tetradecanoylphorbol Acetate co-treated with Ionomycin] results in decreased expression of BMP2K mRNA (PMID 25613284)
- [Tetradecanoylphorbol Acetate co-treated with Ionomycin] results in increased expression of BMP4 mRNA (PMID 25613284)
- [Tetradecanoylphorbol Acetate co-treated with Ionomycin] results in increased expression of BMP7 mRNA (PMID 25613284)
- [Tetradecanoylphorbol Acetate co-treated with Ionomycin] results in decreased expression of BMPR2 mRNA (PMID 25613284)
- [Tetradecanoylphorbol Acetate co-treated with Ionomycin] results in increased expression of BMS1 mRNA (PMID 25613284)
- [Tetradecanoylphorbol Acetate co-treated with Ionomycin] results in increased expression of BNIP1 mRNA (PMID 25613284)
- [Tetradecanoylphorbol Acetate co-treated with Ionomycin] results in increased expression of BNIP2 mRNA (PMID 25613284)
- [Tetradecanoylphorbol Acetate co-treated with Ionomycin] results in decreased expression of BNIP3L mRNA (PMID 25613284)
- [Tetradecanoylphorbol Acetate co-treated with Ionomycin] results in decreased expression of BOLA1 mRNA (PMID 25613284)
- [Tetradecanoylphorbol Acetate co-treated with Ionomycin] results in increased expression of BORA mRNA (PMID 25613284)
- [Tetradecanoylphorbol Acetate co-treated with Ionomycin] results in decreased expression of BORCS5 mRNA (PMID 25613284)
- [Tetradecanoylphorbol Acetate co-treated with Ionomycin] results in increased expression of BPGM mRNA (PMID 25613284)
- [Tetradecanoylphorbol Acetate co-treated with Ionomycin] results in decreased expression of BPI mRNA (PMID 25613284)
- [Tetradecanoylphorbol Acetate co-treated with Ionomycin] results in decreased expression of BPIFA3 mRNA (PMID 25613284)
- [Tetradecanoylphorbol Acetate co-treated with Ionomycin] results in increased expression of BPIFB1 mRNA (PMID 25613284)
- [Tetradecanoylphorbol Acetate co-treated with Ionomycin] results in decreased expression of BPNT1 mRNA (PMID 25613284)
- [Tetradecanoylphorbol Acetate co-treated with Ionomycin] results in increased expression of BPNT2 mRNA (PMID 25613284)
- [Tetradecanoylphorbol Acetate co-treated with Ionomycin] results in increased expression of BRCA1 mRNA (PMID 25613284)
- [Tetradecanoylphorbol Acetate co-treated with Ionomycin] results in increased expression of BRCA2 mRNA (PMID 25613284)
- [Tetradecanoylphorbol Acetate co-treated with Ionomycin] results in increased expression of BRD7 mRNA (PMID 25613284)
- [Tetradecanoylphorbol Acetate co-treated with Ionomycin] results in decreased expression of BRD8 mRNA (PMID 25613284)
- [Tetradecanoylphorbol Acetate co-treated with Ionomycin] results in increased expression of BRI3BP mRNA (PMID 25613284)
- [Tetradecanoylphorbol Acetate co-treated with Ionomycin] results in increased expression of BRIP1 mRNA (PMID 25613284)
- [Tetradecanoylphorbol Acetate co-treated with Ionomycin] results in increased expression of BRIX1 mRNA (PMID 25613284)
- [Tetradecanoylphorbol Acetate co-treated with Ionomycin] results in decreased expression of BRWD3 mRNA (PMID 25613284)
- [Tetradecanoylphorbol Acetate co-treated with Ionomycin] results in decreased expression of BSDC1 mRNA (PMID 25613284)
- [Tetradecanoylphorbol Acetate co-treated with Ionomycin] results in decreased expression of BST1 mRNA (PMID 25613284)
- [Tetradecanoylphorbol Acetate co-treated with Ionomycin] results in increased expression of BTAF1 mRNA (PMID 25613284)
- [Tetradecanoylphorbol Acetate co-treated with Ionomycin] results in increased expression of BTBD10 mRNA (PMID 25613284)
- [Tetradecanoylphorbol Acetate co-treated with Ionomycin] results in decreased expression of BTBD3 mRNA (PMID 25613284)
- [Tetradecanoylphorbol Acetate co-treated with Ionomycin] results in increased expression of BTBD9 mRNA (PMID 25613284)
- [Tetradecanoylphorbol Acetate co-treated with Ionomycin] results in increased expression of BTC mRNA (PMID 25613284)
- [Tetradecanoylphorbol Acetate co-treated with Ionomycin] results in increased expression of BTD mRNA (PMID 25613284)
- [Tetradecanoylphorbol Acetate co-treated with Ionomycin] results in increased expression of BTF3 mRNA (PMID 25613284)
- [Tetradecanoylphorbol Acetate co-treated with Ionomycin] results in increased expression of BTF3L4 mRNA (PMID 25613284)
- [Tetradecanoylphorbol Acetate co-treated with Ionomycin] results in decreased expression of BTG1 mRNA (PMID 25613284)
- [Tetradecanoylphorbol Acetate co-treated with Ionomycin] results in decreased expression of BTG2 mRNA (PMID 25613284)
- [Tetradecanoylphorbol Acetate co-treated with Ionomycin] results in decreased expression of BTRC mRNA (PMID 25613284)
- [Tetradecanoylphorbol Acetate co-treated with Ionomycin] affects the expression of BUB1 mRNA (PMID 25613284)
- [Tetradecanoylphorbol Acetate co-treated with Ionomycin] affects the expression of BUB1B mRNA (PMID 25613284)
- [Tetradecanoylphorbol Acetate co-treated with Ionomycin] results in increased expression of BUB3 mRNA (PMID 25613284)
- [Tetradecanoylphorbol Acetate co-treated with Ionomycin] results in increased expression of BYSL mRNA (PMID 25613284)
- [Tetradecanoylphorbol Acetate co-treated with Ionomycin] results in increased expression of BZW2 mRNA (PMID 25613284)
- [Tetradecanoylphorbol Acetate co-treated with Ionomycin] results in decreased expression of C1QB mRNA (PMID 25613284)
- [Tetradecanoylphorbol Acetate co-treated with Ionomycin] results in decreased expression of C1QC mRNA (PMID 25613284)
- [Tetradecanoylphorbol Acetate co-treated with Ionomycin] results in decreased expression of C1QTNF1 mRNA (PMID 25613284)
- [Tetradecanoylphorbol Acetate co-treated with Ionomycin] results in increased expression of C1RL mRNA (PMID 25613284)
- [Tetradecanoylphorbol Acetate co-treated with Ionomycin] results in decreased expression of C1S mRNA (PMID 25613284)
- [Tetradecanoylphorbol Acetate co-treated with Ionomycin] results in decreased expression of C3 mRNA (PMID 25613284)
